Copper Sulfate (part 1 of 2)
Rattus norvegicus, Comparative Toxicogenomics Database, MeSH D019327

Copper Sulfate results in increased expression of mRNA:
- Casp3 (PMID 18369385)
- Cat (PMID 11299314)
- Cp (PMID 23298529)
- Cxcl2 (PMID 11708899)
- Mt1a (PMID 19679144)
- Nfkbia (PMID 30431687)

Copper Sulfate results in increased expression of protein:
- Havcr1, Stat3, Vcam1 (PMID 30431687)
- Tnf (PMID 20946909)

Copper Sulfate results in decreased expression of mRNA:
- Bcl2 (PMID 30431687)
- Sod1 (PMID 11299314)
- Th (PMID 18369385)

Copper Sulfate results in decreased activity of protein:
- Cat (PMID 27823922)
- Gnas (PMID 15546818)
- Sod2 (PMID 19715684)

Copper Sulfate results in decreased secretion of protein:
- Alb (PMID 32027963)
- Il10 (PMID 30431687)

Copper Sulfate results in increased secretion of protein:
- Casp3, Crp (PMID 30431687)

Copper Sulfate results in increased activity of protein:
- Casp9 (PMID 20946909)
- Cp (PMID 12899943)

Copper Sulfate results in increased cleavage of protein:
- Casp3 (PMID 20946909)

Copper Sulfate affects the localization of protein:
- Hspa5 (PMID 21815057)

Copper Sulfate results in decreased expression of protein:
- Sod1 (PMID 19715684)

Interactions in context:
- [Copper Sulfate results in increased abundance of Copper] which results in decreased activity of ACHE protein (PMID 32881150)
- Rutin inhibits the reaction [[Copper Sulfate results in increased abundance of Copper] which results in decreased activity of ACHE protein] (PMID 32881150)
- [Copper Sulfate results in increased abundance of Copper] which results in decreased phosphorylation of AKT1 protein (PMID 34577062)
- Curcumin inhibits the reaction [[Copper Sulfate results in increased abundance of Copper] which results in decreased phosphorylation of AKT1 protein] (PMID 34577062)
- Deferoxamine inhibits the reaction [[Copper Sulfate results in increased abundance of Copper] which results in decreased phosphorylation of AKT1 protein] (PMID 34577062)
- Copper Sulfate inhibits the reaction [AQP3 protein results in increased transport of Water] (PMID 22687538)
- Androgens inhibits the reaction [Copper Sulfate inhibits the reaction [Androgens binds to AR protein]] (PMID 6323860)
- Copper Sulfate inhibits the reaction [Androgens binds to AR protein] (PMID 6323860)
- Dithiothreitol inhibits the reaction [Copper Sulfate inhibits the reaction [Androgens binds to AR protein]] (PMID 6323860)
- [Copper Sulfate results in increased abundance of Copper] which results in increased expression of BAX mRNA (PMID 34577062)
- [Copper Sulfate results in increased abundance of Copper] which results in increased expression of BAX protein (PMID 32881150)
- Curcumin inhibits the reaction [[Copper Sulfate results in increased abundance of Copper] which results in increased expression of BAX mRNA] (PMID 34577062)
- Deferoxamine inhibits the reaction [[Copper Sulfate results in increased abundance of Copper] which results in increased expression of BAX mRNA] (PMID 34577062)
- Rutin inhibits the reaction [[Copper Sulfate results in increased abundance of Copper] which results in increased expression of BAX protein] (PMID 32881150)
- [Copper Sulfate results in increased abundance of Copper] which results in decreased expression of BCL2 mRNA (PMID 34577062)
- [Copper Sulfate results in increased abundance of Copper] which results in increased expression of BCL2 protein (PMID 32881150)
- Curcumin analog inhibits the reaction [Copper Sulfate results in decreased expression of BCL2 mRNA] (PMID 30431687)
- Curcumin inhibits the reaction [Copper Sulfate results in decreased expression of BCL2 mRNA] (PMID 30431687)
- Curcumin inhibits the reaction [[Copper Sulfate results in increased abundance of Copper] which results in decreased expression of BCL2 mRNA] (PMID 34577062)
- Deferoxamine inhibits the reaction [Copper Sulfate results in decreased expression of BCL2 mRNA] (PMID 30431687)
- Deferoxamine inhibits the reaction [[Copper Sulfate results in increased abundance of Copper] which results in decreased expression of BCL2 mRNA] (PMID 34577062)
- Rutin inhibits the reaction [[Copper Sulfate results in increased abundance of Copper] which results in increased expression of BCL2 protein] (PMID 32881150)
- [Copper Sulfate results in increased abundance of Copper] which results in increased expression of BDNF protein (PMID 34577062)
- Curcumin inhibits the reaction [[Copper Sulfate results in increased abundance of Copper] which results in increased expression of BDNF protein] (PMID 34577062)
- Deferoxamine inhibits the reaction [[Copper Sulfate results in increased abundance of Copper] which results in increased expression of BDNF protein] (PMID 34577062)
- andrographolide inhibits the reaction [Copper Sulfate results in decreased expression of and results in increased cleavage of BID protein] (PMID 20946909)
- andrographolide promotes the reaction [Penicillamine inhibits the reaction [Copper Sulfate results in decreased expression of and results in increased cleavage of BID protein]] (PMID 20946909)
- Copper Sulfate results in decreased expression of and results in increased cleavage of BID protein (PMID 20946909)
- Penicillamine inhibits the reaction [Copper Sulfate results in decreased expression of and results in increased cleavage of BID protein] (PMID 20946909)
- Penicillamine promotes the reaction [andrographolide inhibits the reaction [Copper Sulfate results in decreased expression of and results in increased cleavage of BID protein]] (PMID 20946909)
- andrographolide inhibits the reaction [Copper Sulfate results in increased cleavage of CASP3 protein] (PMID 20946909)
- andrographolide promotes the reaction [Penicillamine inhibits the reaction [Copper Sulfate results in increased cleavage of CASP3 protein]] (PMID 20946909)
- Copper Sulfate inhibits the reaction [1-Methyl-4-phenylpyridinium results in increased activity of CASP3 protein] (PMID 28442376, 33127410)
- [Copper Sulfate results in increased abundance of Copper] which results in increased expression of CASP3 mRNA (PMID 34577062)
- Curcumin analog inhibits the reaction [Copper Sulfate results in increased secretion of CASP3 protein] (PMID 30431687)
- Curcumin inhibits the reaction [[Copper Sulfate results in increased abundance of Copper] which results in increased expression of CASP3 mRNA] (PMID 34577062)
- Curcumin inhibits the reaction [Copper Sulfate results in increased secretion of CASP3 protein] (PMID 30431687)
- Deferoxamine inhibits the reaction [[Copper Sulfate results in increased abundance of Copper] which results in increased expression of CASP3 mRNA] (PMID 34577062)
- Deferoxamine inhibits the reaction [Copper Sulfate results in increased secretion of CASP3 protein] (PMID 30431687)
- Penicillamine inhibits the reaction [Copper Sulfate results in increased cleavage of CASP3 protein] (PMID 20946909)
- Penicillamine promotes the reaction [andrographolide inhibits the reaction [Copper Sulfate results in increased cleavage of CASP3 protein]] (PMID 20946909)
- andrographolide inhibits the reaction [Copper Sulfate results in increased activity of CASP8 protein] (PMID 20946909)
- Copper Sulfate inhibits the reaction [1-Methyl-4-phenylpyridinium results in increased activity of CASP8 protein] (PMID 33127410)
- Copper Sulfate results in increased cleavage of and results in increased activity of CASP8 protein (PMID 20946909)
- andrographolide inhibits the reaction [Copper Sulfate results in increased activity of CASP9 protein] (PMID 20946909)
- andrographolide promotes the reaction [Penicillamine inhibits the reaction [Copper Sulfate results in increased activity of CASP9 protein]] (PMID 20946909)
- Copper Sulfate inhibits the reaction [1-Methyl-4-phenylpyridinium results in increased activity of CASP9 protein] (PMID 28442376, 33127410)
- Penicillamine inhibits the reaction [Copper Sulfate results in increased activity of CASP9 protein] (PMID 20946909)
- Penicillamine promotes the reaction [andrographolide inhibits the reaction [Copper Sulfate results in increased activity of CASP9 protein]] (PMID 20946909)
- alpha-Tocopherol affects the reaction [Copper Sulfate results in decreased activity of CAT protein] (PMID 27823922)
- [Copper Sulfate results in increased abundance of Copper] which results in decreased activity of CAT protein (PMID 32881150, 34577062)
- Curcumin inhibits the reaction [[Copper Sulfate results in increased abundance of Copper] which results in decreased activity of CAT protein] (PMID 34577062)
- Deferoxamine inhibits the reaction [[Copper Sulfate results in increased abundance of Copper] which results in decreased activity of CAT protein] (PMID 34577062)
- Rutin inhibits the reaction [[Copper Sulfate results in increased abundance of Copper] which results in decreased activity of CAT protein] (PMID 32881150)
- benzyloxycarbonylleucyl-leucyl-leucine aldehyde inhibits the reaction [[Copper Sulfate co-treated with 2,3,2-tetramine] results in increased degradation of CCS protein] (PMID 12832419)
- [Copper Sulfate co-treated with 2,3,2-tetramine] results in increased degradation of CCS protein (PMID 12832419)
- Copper Sulfate inhibits the reaction [2,3,2-tetramine results in increased expression of CCS protein] (PMID 12832419)
- lactacystin inhibits the reaction [[Copper Sulfate co-treated with 2,3,2-tetramine] results in increased degradation of CCS protein] (PMID 12832419)
- COX1 protein affects the susceptibility to Copper Sulfate (PMID 20582486)
- Copper Sulfate inhibits the reaction [Phenylephrine results in decreased expression of COX11 protein] (PMID 23818984)
- Copper Sulfate inhibits the reaction [Phenylephrine results in decreased expression of COX17 protein] (PMID 23818984)
- Copper Sulfate inhibits the reaction [Phenylephrine results in decreased expression of COX4I1 protein] (PMID 23818984)
- [Copper Sulfate co-treated with Quinolinic Acid] results in increased activity of CP protein (PMID 12899943)
- Copper Sulfate inhibits the reaction [1-Methyl-4-phenylpyridinium results in decreased activity of CP protein] (PMID 23298529)
- Curcumin analog inhibits the reaction [Copper Sulfate results in increased secretion of CRP protein] (PMID 30431687)
- Curcumin inhibits the reaction [Copper Sulfate results in increased secretion of CRP protein] (PMID 30431687)
- Deferoxamine inhibits the reaction [Copper Sulfate results in increased secretion of CRP protein] (PMID 30431687)
- [Copper Sulfate results in increased abundance of Copper] which results in decreased phosphorylation of GSK3B protein (PMID 34577062)
- Curcumin inhibits the reaction [[Copper Sulfate results in increased abundance of Copper] which results in decreased phosphorylation of GSK3B protein] (PMID 34577062)
- Deferoxamine inhibits the reaction [[Copper Sulfate results in increased abundance of Copper] which results in decreased phosphorylation of GSK3B protein] (PMID 34577062)
- Curcumin analog inhibits the reaction [Copper Sulfate results in increased expression of HAVCR1 protein] (PMID 30431687)
- Curcumin inhibits the reaction [Copper Sulfate results in increased expression of HAVCR1 protein] (PMID 30431687)
- Deferoxamine inhibits the reaction [Copper Sulfate results in increased expression of HAVCR1 protein] (PMID 30431687)
- Curcumin analog inhibits the reaction [Copper Sulfate results in decreased secretion of IL10 protein] (PMID 30431687)
- Curcumin inhibits the reaction [Copper Sulfate results in decreased secretion of IL10 protein] (PMID 30431687)
- Deferoxamine inhibits the reaction [Copper Sulfate results in decreased secretion of IL10 protein] (PMID 30431687)
- [Copper Sulfate results in increased abundance of Copper] which results in increased expression of IL6 protein (PMID 34577062)
- Curcumin inhibits the reaction [[Copper Sulfate results in increased abundance of Copper] which results in increased expression of IL6 protein] (PMID 34577062)
- Deferoxamine inhibits the reaction [[Copper Sulfate results in increased abundance of Copper] which results in increased expression of IL6 protein] (PMID 34577062)
- [Hydrogen Peroxide co-treated with Copper Sulfate co-treated with Lead] results in increased degradation of MBP protein (PMID 35429622)
- [Copper Sulfate results in increased abundance of Copper] which results in increased activity of MPO protein (PMID 32881150)
- Rutin inhibits the reaction [[Copper Sulfate results in increased abundance of Copper] which results in increased activity of MPO protein] (PMID 32881150)
- Curcumin analog inhibits the reaction [Copper Sulfate results in increased expression of NFKBIA mRNA] (PMID 30431687)
- Curcumin inhibits the reaction [Copper Sulfate results in increased expression of NFKBIA mRNA] (PMID 30431687)
- Deferoxamine inhibits the reaction [Copper Sulfate results in increased expression of NFKBIA mRNA] (PMID 30431687)
- [Copper Sulfate results in increased abundance of Copper] which results in increased expression of NOS2 protein (PMID 32881150)
- Rutin inhibits the reaction [[Copper Sulfate results in increased abundance of Copper] which results in increased expression of NOS2 protein] (PMID 32881150)
- [Hydrogen Peroxide co-treated with Copper Sulfate co-treated with Lead] results in increased degradation of PLP1 protein (PMID 35429622)
- [Copper Sulfate results in increased abundance of Copper] which results in increased expression of PTGS2 protein (PMID 32881150)
- Rutin inhibits the reaction [[Copper Sulfate results in increased abundance of Copper] which results in increased expression of PTGS2 protein] (PMID 32881150)
- [Copper Sulfate results in increased abundance of Copper] which results in increased expression of RELA protein (PMID 34577062)
- Curcumin inhibits the reaction [[Copper Sulfate results in increased abundance of Copper] which results in increased expression of RELA protein] (PMID 34577062)
- Deferoxamine inhibits the reaction [[Copper Sulfate results in increased abundance of Copper] which results in increased expression of RELA protein] (PMID 34577062)
- [Copper Sulfate co-treated with Dopamine] results in decreased expression of SOD1 mRNA (PMID 11299314)
- Copper Sulfate inhibits the reaction [1-Methyl-4-phenylpyridinium results in decreased activity of SOD1 protein] (PMID 28442376)
- Copper Sulfate inhibits the reaction [Quinolinic Acid results in decreased activity of SOD1 protein] (PMID 12899943)
- [Dopamine co-treated with Dicumarol co-treated with Copper Sulfate] results in decreased expression of SOD1 mRNA (PMID 11299314)
- [Dopamine co-treated with Dicumarol co-treated with Copper Sulfate] results in decreased expression of SOD2 mRNA (PMID 11299314)
- Curcumin analog inhibits the reaction [Copper Sulfate results in increased expression of STAT3 protein] (PMID 30431687)
- Curcumin inhibits the reaction [Copper Sulfate results in increased expression of STAT3 protein] (PMID 30431687)
- Deferoxamine inhibits the reaction [Copper Sulfate results in increased expression of STAT3 protein] (PMID 30431687)
- andrographolide inhibits the reaction [Copper Sulfate results in increased expression of TNF protein] (PMID 20946909)
- [Copper Sulfate results in increased abundance of Copper] which results in increased expression of TNF protein (PMID 34577062)
- Curcumin inhibits the reaction [[Copper Sulfate results in increased abundance of Copper] which results in increased expression of TNF protein] (PMID 34577062)
- Deferoxamine inhibits the reaction [[Copper Sulfate results in increased abundance of Copper] which results in increased expression of TNF protein] (PMID 34577062)
- [Copper Sulfate results in increased abundance of Copper] which results in increased expression of TP53 mRNA (PMID 34577062)
- Curcumin inhibits the reaction [[Copper Sulfate results in increased abundance of Copper] which results in increased expression of TP53 mRNA] (PMID 34577062)
- Deferoxamine inhibits the reaction [[Copper Sulfate results in increased abundance of Copper] which results in increased expression of TP53 mRNA] (PMID 34577062)
- Curcumin analog inhibits the reaction [Copper Sulfate results in increased expression of VCAM1 protein] (PMID 30431687)
- Curcumin inhibits the reaction [Copper Sulfate results in increased expression of VCAM1 protein] (PMID 30431687)
- Deferoxamine inhibits the reaction [Copper Sulfate results in increased expression of VCAM1 protein] (PMID 30431687)

Effects on cell and tissue processes:
- alpha-Tocopherol affects the reaction [[flubendiamide co-treated with Copper Sulfate] results in increased acid phosphatase activity], in Testis (PMID 27823922)
- [flubendiamide co-treated with Copper Sulfate] results in increased acid phosphatase activity, in Testis (PMID 27823922)
- Copper Sulfate inhibits the reaction [1-Methyl-4-phenylpyridinium results in increased apoptotic process], in Corpus Striatum (PMID 33127410)
- Copper Sulfate inhibits the reaction [1-Methyl-4-phenylpyridinium results in increased apoptotic process], in Mesencephalon (PMID 33127410)
- Copper Sulfate affects the reaction [1-Methyl-4-phenylpyridinium results in decreased ATP biosynthetic process], in Corpus Striatum, Mitochondria (PMID 28442376)
- [Rutin co-treated with Copper Sulfate] inhibits the reaction [Asbestos, Serpentine results in increased cell death], in Peritoneum, Macrophages (PMID 11361008)
- [taxifolin co-treated with Copper Sulfate] inhibits the reaction [Asbestos, Serpentine results in increased cell death], in Peritoneum, Macrophages (PMID 11361008)
- Copper Sulfate results in decreased cellular nitric oxide homeostasis, in Kidney (PMID 30431687)
- [Copper Sulfate results in decreased cellular nitric oxide homeostasis] which results in increased abundance of Nitric Oxide, in Kidney (PMID 30431687)
- Curcumin analog inhibits the reaction [Copper Sulfate results in decreased cellular nitric oxide homeostasis], in Kidney (PMID 30431687)
- Curcumin analog inhibits the reaction [[Copper Sulfate results in decreased cellular nitric oxide homeostasis] which results in increased abundance of Nitric Oxide], in Kidney (PMID 30431687)
- Curcumin inhibits the reaction [Copper Sulfate results in decreased cellular nitric oxide homeostasis], in Kidney (PMID 30431687)
- Curcumin inhibits the reaction [[Copper Sulfate results in decreased cellular nitric oxide homeostasis] which results in increased abundance of Nitric Oxide], in Kidney (PMID 30431687)
- Deferoxamine inhibits the reaction [Copper Sulfate results in decreased cellular nitric oxide homeostasis], in Kidney (PMID 30431687)
